Increased, serotonin (5-HT) leads to increased mantel display
Key event relationship 1336, AOP-Wiki
Upstream event: Increased, serotonin (5-HT)
Downstream event: increased mantel display

Part of:
- 5-hydroxytryptamine transporter inhibition leading to decreased reproductive success and population decline (AOP 203)
- 5-hydroxytryptamine transporter inhibition leading to increased reproductive success and population increase (AOP 204)